KRTAP9-2 (Homo sapiens): relations recorded in Comparative Toxicogenomics Database

KRTAP9-2 is affected by aflatoxin B1 [PMID 27153756]; copper(II) sulfate [PMID 19549813].